ACAP1
Type: protein
Organism: Homo sapiens
Identifier: Q15027
Protein name: Arf-GAP with coiled-coil, ANK repeat and PH domain-containing protein 1

Curated causal relations that act on it:
AKT (protein family: AKT1, AKT2, AKT3) acts, with unknown effect, on ACAP1 by phosphorylation at Ser554 (SIRPRPGsLRSKPEP).
  Evidence (PMID 16256741; Homo sapiens): Akt phosphorylates s554 in acap1

AKT1 (RAC-alpha serine/threonine-protein kinase) acts, with unknown effect, on ACAP1 by phosphorylation at Ser554 (SIRPRPGsLRSKPEP).
  Evidence (PMID 16256741; Homo sapiens): Akt phosphorylates s554 in acap1